Nitrates (part 1 of 10)
Mus musculus, Comparative Toxicogenomics Database, MeSH D009566

Interactions in context:
- [Particulate Matter results in increased abundance of Nitrates] which results in increased expression of AAAS mRNA (PMID 35964746)
- [Particulate Matter results in increased abundance of Nitrates] which results in increased expression of AACS mRNA (PMID 35964746)
- [Particulate Matter results in increased abundance of Nitrates] which results in increased expression of AARS1 mRNA (PMID 35964746)
- [Particulate Matter results in increased abundance of Nitrates] which results in increased expression of AATF mRNA (PMID 35964746)
- [Particulate Matter results in increased abundance of Nitrates] which results in increased expression of ABCA1 mRNA (PMID 35964746)
- [Particulate Matter results in increased abundance of Nitrates] which results in increased expression of ABCD1 mRNA (PMID 35964746)
- [Particulate Matter results in increased abundance of Nitrates] which results in increased expression of ABCE1 mRNA (PMID 35964746)
- [Particulate Matter results in increased abundance of Nitrates] which results in increased expression of ABCF1 mRNA (PMID 35964746)
- [Particulate Matter results in increased abundance of Nitrates] which results in increased expression of ABHD12 mRNA (PMID 35964746)
- [Particulate Matter results in increased abundance of Nitrates] which results in increased expression of ABHD17A mRNA (PMID 35964746)
- [Particulate Matter results in increased abundance of Nitrates] which results in increased expression of ABHD17C mRNA (PMID 35964746)
- [Particulate Matter results in increased abundance of Nitrates] which results in increased expression of ABHD8 mRNA (PMID 35964746)
- [Particulate Matter results in increased abundance of Nitrates] which results in increased expression of ACADL mRNA (PMID 35964746)
- [Particulate Matter results in increased abundance of Nitrates] which results in increased expression of ACADVL mRNA (PMID 35964746)
- [Particulate Matter results in increased abundance of Nitrates] which results in increased expression of ACD mRNA (PMID 35964746)
- [Particulate Matter results in increased abundance of Nitrates] which results in increased expression of ACIN1 mRNA (PMID 35964746)
- [Particulate Matter results in increased abundance of Nitrates] which results in increased expression of ACO2 mRNA (PMID 35964746)
- [Particulate Matter results in increased abundance of Nitrates] which results in increased expression of ACOT13 mRNA (PMID 35964746)
- [Particulate Matter results in increased abundance of Nitrates] which results in increased expression of ACP5 mRNA (PMID 35964746)
- [Particulate Matter results in increased abundance of Nitrates] which results in increased expression of ACTB mRNA (PMID 35964746)
- [Particulate Matter results in increased abundance of Nitrates] which results in increased expression of ACTG1 mRNA (PMID 35964746)
- [Particulate Matter results in increased abundance of Nitrates] which results in increased expression of ACTL6A mRNA (PMID 35964746)
- [Particulate Matter results in increased abundance of Nitrates] which results in increased expression of ACTN4 mRNA (PMID 35964746)
- [Particulate Matter results in increased abundance of Nitrates] which results in increased expression of ACTR1A mRNA (PMID 35964746)
- [Particulate Matter results in increased abundance of Nitrates] which results in increased expression of ACTR1B mRNA (PMID 35964746)
- [Particulate Matter results in increased abundance of Nitrates] which results in increased expression of ACTR2 mRNA (PMID 35964746)
- [Particulate Matter results in increased abundance of Nitrates] which results in increased expression of ACTR8 mRNA (PMID 35964746)
- [Particulate Matter results in increased abundance of Nitrates] which results in increased expression of ACVR1B mRNA (PMID 35964746)
- [Particulate Matter results in increased abundance of Nitrates] which results in increased expression of ADAM9 mRNA (PMID 35964746)
- [Particulate Matter results in increased abundance of Nitrates] which results in increased expression of ADGRG1 mRNA (PMID 35964746)
- [Particulate Matter results in increased abundance of Nitrates] which results in increased expression of ADI1 mRNA (PMID 35964746)
- [Particulate Matter results in increased abundance of Nitrates] which results in increased expression of ADPRH mRNA (PMID 35964746)
- [Particulate Matter results in increased abundance of Nitrates] which results in increased expression of ADPRS mRNA (PMID 35964746)
- [Particulate Matter results in increased abundance of Nitrates] which results in increased expression of ADRM1 mRNA (PMID 35964746)
- [Particulate Matter results in increased abundance of Nitrates] which results in increased expression of AFF3 mRNA (PMID 35964746)
- [Particulate Matter results in increased abundance of Nitrates] which results in increased expression of AFG3L1 mRNA (PMID 35964746)
- [Particulate Matter results in increased abundance of Nitrates] which results in increased expression of AFG3L2 mRNA (PMID 35964746)
- [Particulate Matter results in increased abundance of Nitrates] which results in increased expression of AFTPH mRNA (PMID 35964746)
- [Particulate Matter results in increased abundance of Nitrates] which results in increased expression of AGGF1 mRNA (PMID 35964746)
- [Particulate Matter results in increased abundance of Nitrates] which results in increased expression of AGPAT1 mRNA (PMID 35964746)
- [Particulate Matter results in increased abundance of Nitrates] which results in increased expression of AGPAT3 mRNA (PMID 35964746)
- [Particulate Matter results in increased abundance of Nitrates] which results in increased expression of AHCYL1 mRNA (PMID 35964746)
- [Particulate Matter results in increased abundance of Nitrates] which results in increased expression of AIDA mRNA (PMID 35964746)
- [Particulate Matter results in increased abundance of Nitrates] which results in increased expression of AK2 mRNA (PMID 35964746)
- [Particulate Matter results in increased abundance of Nitrates] which results in increased expression of AKAP8 mRNA (PMID 35964746)
- [Particulate Matter results in increased abundance of Nitrates] which results in increased expression of AKAP8L mRNA (PMID 35964746)
- [Particulate Matter results in increased abundance of Nitrates] which results in increased expression of AKIRIN1 mRNA (PMID 35964746)
- [Particulate Matter results in increased abundance of Nitrates] which results in increased expression of AKIRIN2 mRNA (PMID 35964746)
- [Particulate Matter results in increased abundance of Nitrates] which results in increased expression of AKR1A1 mRNA (PMID 35964746)
- [Particulate Matter results in increased abundance of Nitrates] which results in increased expression of AKR1B1 mRNA (PMID 35964746)
- [Particulate Matter results in increased abundance of Nitrates] which results in increased expression of AKR7A5 mRNA (PMID 35964746)
- [Particulate Matter results in increased abundance of Nitrates] which results in increased expression of AKT1S1 mRNA (PMID 35964746)
- [Particulate Matter results in increased abundance of Nitrates] which results in increased expression of AKT3 mRNA (PMID 35964746)
- [Particulate Matter results in increased abundance of Nitrates] which results in increased expression of ALDH2 mRNA (PMID 35964746)
- [Particulate Matter results in increased abundance of Nitrates] which results in increased expression of ALDH9A1 mRNA (PMID 35964746)
- [Particulate Matter results in increased abundance of Nitrates] which results in increased expression of ALDOA mRNA (PMID 35964746)
- [Particulate Matter results in increased abundance of Nitrates] which results in increased expression of ALKBH7 mRNA (PMID 35964746)
- [Particulate Matter results in increased abundance of Nitrates] which results in increased expression of ALOX12 mRNA (PMID 35964746)
- [Particulate Matter results in increased abundance of Nitrates] which results in increased expression of ANAPC11 mRNA (PMID 35964746)
- [Particulate Matter results in increased abundance of Nitrates] which results in increased expression of ANAPC2 mRNA (PMID 35964746)
- [Particulate Matter results in increased abundance of Nitrates] which results in increased expression of ANAPC7 mRNA (PMID 35964746)
- [Particulate Matter results in increased abundance of Nitrates] which results in increased expression of ANGEL2 mRNA (PMID 35964746)
- [Particulate Matter results in increased abundance of Nitrates] which results in increased expression of ANGPT1 mRNA (PMID 35964746)
- [Particulate Matter results in increased abundance of Nitrates] which results in increased expression of ANKHD1 mRNA (PMID 35964746)
- [Particulate Matter results in increased abundance of Nitrates] which results in increased expression of ANKMY2 mRNA (PMID 35964746)
- [Particulate Matter results in increased abundance of Nitrates] which results in increased expression of ANKRD28 mRNA (PMID 35964746)
- [Particulate Matter results in increased abundance of Nitrates] which results in increased expression of ANKRD40 mRNA (PMID 35964746)
- [Particulate Matter results in increased abundance of Nitrates] which results in increased expression of ANKRD46 mRNA (PMID 35964746)
- [Particulate Matter results in increased abundance of Nitrates] which results in increased expression of ANP32A mRNA (PMID 35964746)
- [Particulate Matter results in increased abundance of Nitrates] which results in increased expression of ANP32B mRNA (PMID 35964746)
- [Particulate Matter results in increased abundance of Nitrates] which results in increased expression of ANTKMT mRNA (PMID 35964746)
- [Particulate Matter results in increased abundance of Nitrates] which results in increased expression of ANXA5 mRNA (PMID 35964746)
- [Particulate Matter results in increased abundance of Nitrates] which results in increased expression of AP1B1 mRNA (PMID 35964746)
- [Particulate Matter results in increased abundance of Nitrates] which results in increased expression of AP1M1 mRNA (PMID 35964746)
- [Particulate Matter results in increased abundance of Nitrates] which results in increased expression of AP1S3 mRNA (PMID 35964746)
- [Particulate Matter results in increased abundance of Nitrates] which results in increased expression of AP2B1 mRNA (PMID 35964746)
- [Particulate Matter results in increased abundance of Nitrates] which results in increased expression of AP3D1 mRNA (PMID 35964746)
- [Particulate Matter results in increased abundance of Nitrates] which results in increased expression of AP4S1 mRNA (PMID 35964746)
- [Particulate Matter results in increased abundance of Nitrates] which results in increased expression of APEH mRNA (PMID 35964746)
- [Particulate Matter results in increased abundance of Nitrates] which results in increased expression of APOBEC3 mRNA (PMID 35964746)
- [Particulate Matter results in increased abundance of Nitrates] which results in increased expression of ARAF mRNA (PMID 35964746)
- [Particulate Matter results in increased abundance of Nitrates] which results in increased expression of ARCN1 mRNA (PMID 35964746)
- [Particulate Matter results in increased abundance of Nitrates] which results in increased expression of ARF3 mRNA (PMID 35964746)
- [Particulate Matter results in increased abundance of Nitrates] which results in increased expression of ARF6 mRNA (PMID 35964746)
- [Particulate Matter results in increased abundance of Nitrates] which results in increased expression of ARFRP1 mRNA (PMID 35964746)
- [Particulate Matter results in increased abundance of Nitrates] which results in increased expression of ARGLU1 mRNA (PMID 35964746)
- [Particulate Matter results in increased abundance of Nitrates] which results in increased expression of ARHGAP10 mRNA (PMID 35964746)
- [Particulate Matter results in increased abundance of Nitrates] which results in increased expression of ARHGAP17 mRNA (PMID 35964746)
- [Particulate Matter results in increased abundance of Nitrates] which results in increased expression of ARHGAP25 mRNA (PMID 35964746)
- [Particulate Matter results in increased abundance of Nitrates] which results in increased expression of ARHGAP30 mRNA (PMID 35964746)
- [Particulate Matter results in increased abundance of Nitrates] which results in increased expression of ARHGAP45 mRNA (PMID 35964746)
- [Particulate Matter results in increased abundance of Nitrates] which results in increased expression of ARHGDIA mRNA (PMID 35964746)
- [Particulate Matter results in increased abundance of Nitrates] which results in increased expression of ARHGDIB mRNA (PMID 35964746)
- [Particulate Matter results in increased abundance of Nitrates] which results in increased expression of ARL3 mRNA (PMID 35964746)
- [Particulate Matter results in increased abundance of Nitrates] which results in increased expression of ARL6IP1 mRNA (PMID 35964746)
- [Particulate Matter results in increased abundance of Nitrates] which results in increased expression of ARL6IP4 mRNA (PMID 35964746)
- [Particulate Matter results in increased abundance of Nitrates] which results in increased expression of ARMC10 mRNA (PMID 35964746)
- [Particulate Matter results in increased abundance of Nitrates] which results in increased expression of ARMH3 mRNA (PMID 35964746)
- [Particulate Matter results in increased abundance of Nitrates] which results in increased expression of ARPC1A mRNA (PMID 35964746)
- [Particulate Matter results in increased abundance of Nitrates] which results in increased expression of ARPC2 mRNA (PMID 35964746)
- [Particulate Matter results in increased abundance of Nitrates] which results in increased expression of ARPC3 mRNA (PMID 35964746)
- [Particulate Matter results in increased abundance of Nitrates] which results in increased expression of ARPC4 mRNA (PMID 35964746)
- [Particulate Matter results in increased abundance of Nitrates] which results in increased expression of ARPC5 mRNA (PMID 35964746)
- [Particulate Matter results in increased abundance of Nitrates] which results in increased expression of ARPC5L mRNA (PMID 35964746)
- [Particulate Matter results in increased abundance of Nitrates] which results in increased expression of ARPP19 mRNA (PMID 35964746)
- [Particulate Matter results in increased abundance of Nitrates] which results in increased expression of ARRB1 mRNA (PMID 35964746)
- [Particulate Matter results in increased abundance of Nitrates] which results in increased expression of ARRB2 mRNA (PMID 35964746)
- [Particulate Matter results in increased abundance of Nitrates] which results in increased expression of ARRDC1 mRNA (PMID 35964746)
- [Particulate Matter results in increased abundance of Nitrates] which results in increased expression of AS3MT mRNA (PMID 35964746)
- [Particulate Matter results in increased abundance of Nitrates] which results in increased expression of ASAP1 mRNA (PMID 35964746)
- [Particulate Matter results in increased abundance of Nitrates] which results in increased expression of ATF4 mRNA (PMID 35964746)
- [Particulate Matter results in increased abundance of Nitrates] which results in increased expression of ATF6B mRNA (PMID 35964746)
- [Particulate Matter results in increased abundance of Nitrates] which results in increased expression of ATG101 mRNA (PMID 35964746)
- [Particulate Matter results in increased abundance of Nitrates] which results in increased expression of ATG4D mRNA (PMID 35964746)
- [Particulate Matter results in increased abundance of Nitrates] which results in increased expression of ATG7 mRNA (PMID 35964746)
- [Particulate Matter results in increased abundance of Nitrates] which results in increased expression of ATOX1 mRNA (PMID 35964746)
- [Particulate Matter results in increased abundance of Nitrates] which results in increased expression of ATP2A3 mRNA (PMID 35964746)
- [Particulate Matter results in increased abundance of Nitrates] which results in increased expression of ATP2C1 mRNA (PMID 35964746)
- [Particulate Matter results in increased abundance of Nitrates] which results in increased expression of ATP5F1D mRNA (PMID 35964746)
- [Particulate Matter results in increased abundance of Nitrates] which results in increased expression of ATP5F1E mRNA (PMID 35964746)
- [Particulate Matter results in increased abundance of Nitrates] which results in increased expression of ATP5MC2 mRNA (PMID 35964746)
- [Particulate Matter results in increased abundance of Nitrates] which results in increased expression of ATP5MC3 mRNA (PMID 35964746)
- [Particulate Matter results in increased abundance of Nitrates] which results in increased expression of ATP6V0A1 mRNA (PMID 35964746)
- [Particulate Matter results in increased abundance of Nitrates] which results in increased expression of ATP6V0A2 mRNA (PMID 35964746)
- [Particulate Matter results in increased abundance of Nitrates] which results in increased expression of ATP6V0E mRNA (PMID 35964746)
- [Particulate Matter results in increased abundance of Nitrates] which results in increased expression of ATP6V1A mRNA (PMID 35964746)
- [Particulate Matter results in increased abundance of Nitrates] which results in increased expression of ATP6V1B2 mRNA (PMID 35964746)
- [Particulate Matter results in increased abundance of Nitrates] which results in increased expression of ATP6V1F mRNA (PMID 35964746)
- [Particulate Matter results in increased abundance of Nitrates] which results in increased expression of ATRN mRNA (PMID 35964746)
- [Particulate Matter results in increased abundance of Nitrates] which results in increased expression of ATXN7L3 mRNA (PMID 35964746)
- [Particulate Matter results in increased abundance of Nitrates] which results in increased expression of B2M mRNA (PMID 35964746)
- [Particulate Matter results in increased abundance of Nitrates] which results in increased expression of B3GAT3 mRNA (PMID 35964746)
- [Particulate Matter results in increased abundance of Nitrates] which results in increased expression of B9D2 mRNA (PMID 35964746)
- [Particulate Matter results in increased abundance of Nitrates] which results in increased expression of BAG5 mRNA (PMID 35964746)
- [Particulate Matter results in increased abundance of Nitrates] which results in increased expression of BAHD1 mRNA (PMID 35964746)
- [Particulate Matter results in increased abundance of Nitrates] which results in increased expression of BANF1 mRNA (PMID 35964746)
- [Particulate Matter results in increased abundance of Nitrates] which results in increased expression of BANK1 mRNA (PMID 35964746)
- [Particulate Matter results in increased abundance of Nitrates] which results in increased expression of BAP1 mRNA (PMID 35964746)
- [Particulate Matter results in increased abundance of Nitrates] which results in increased expression of BATF mRNA (PMID 35964746)
- [Particulate Matter results in increased abundance of Nitrates] which results in increased expression of BAX mRNA (PMID 35964746)
- [Particulate Matter results in increased abundance of Nitrates] which results in increased expression of BAZ1B mRNA (PMID 35964746)
- [Particulate Matter results in increased abundance of Nitrates] which results in increased expression of BBIP1 mRNA (PMID 35964746)
- [Particulate Matter results in increased abundance of Nitrates] which results in increased expression of BBLN mRNA (PMID 35964746)
- [Particulate Matter results in increased abundance of Nitrates] which results in increased expression of BCAP29 mRNA (PMID 35964746)
- [Particulate Matter results in increased abundance of Nitrates] which results in increased expression of BCAP31 mRNA (PMID 35964746)
- [Particulate Matter results in increased abundance of Nitrates] which results in increased expression of BCAR3 mRNA (PMID 35964746)
- [Particulate Matter results in increased abundance of Nitrates] which results in increased expression of BCCIP mRNA (PMID 35964746)
- [Particulate Matter results in increased abundance of Nitrates] which results in increased expression of BCKDK mRNA (PMID 35964746)
- [Particulate Matter results in increased abundance of Nitrates] which results in increased expression of BCL10 mRNA (PMID 35964746)
- [Particulate Matter results in increased abundance of Nitrates] which results in increased expression of BCL11A mRNA (PMID 35964746)
- [Particulate Matter results in increased abundance of Nitrates] which results in increased expression of BCL3 mRNA (PMID 35964746)
- [Particulate Matter results in increased abundance of Nitrates] which results in increased expression of BCL7B mRNA (PMID 35964746)
- [Particulate Matter results in increased abundance of Nitrates] which results in increased expression of BCOR mRNA (PMID 35964746)
- [Particulate Matter results in increased abundance of Nitrates] which results in increased expression of BCR mRNA (PMID 35964746)
- [Particulate Matter results in increased abundance of Nitrates] which results in increased expression of BET1L mRNA (PMID 35964746)
- [Particulate Matter results in increased abundance of Nitrates] which results in increased expression of BICD2 mRNA (PMID 35964746)
- [Particulate Matter results in increased abundance of Nitrates] which results in increased expression of BID mRNA (PMID 35964746)
- [Particulate Matter results in increased abundance of Nitrates] which results in increased expression of BIN1 mRNA (PMID 35964746)
- [Particulate Matter results in increased abundance of Nitrates] which results in increased expression of BIN2 mRNA (PMID 35964746)
- [Particulate Matter results in increased abundance of Nitrates] which results in increased expression of BIN3 mRNA (PMID 35964746)
- [Particulate Matter results in increased abundance of Nitrates] which results in increased expression of BIRC2 mRNA (PMID 35964746)
- [Particulate Matter results in increased abundance of Nitrates] which results in increased expression of BLK mRNA (PMID 35964746)
- [Particulate Matter results in increased abundance of Nitrates] which results in increased expression of BLNK mRNA (PMID 35964746)
- [Particulate Matter results in increased abundance of Nitrates] which results in increased expression of BLOC1S2 mRNA (PMID 35964746)
- [Particulate Matter results in increased abundance of Nitrates] which results in increased expression of BLOC1S3 mRNA (PMID 35964746)
- [Particulate Matter results in increased abundance of Nitrates] which results in increased expression of BLOC1S4 mRNA (PMID 35964746)
- [Particulate Matter results in increased abundance of Nitrates] which results in increased expression of BLOC1S5 mRNA (PMID 35964746)
- [Particulate Matter results in increased abundance of Nitrates] which results in increased expression of BLTP2 mRNA (PMID 35964746)
- [Particulate Matter results in increased abundance of Nitrates] which results in increased expression of BMAL1 mRNA (PMID 35964746)
- [Particulate Matter results in increased abundance of Nitrates] which results in increased expression of BMS1 mRNA (PMID 35964746)
- [Particulate Matter results in increased abundance of Nitrates] which results in increased expression of BOP1 mRNA (PMID 35964746)
- [Particulate Matter results in increased abundance of Nitrates] which results in increased expression of BPNT1 mRNA (PMID 35964746)
- [Particulate Matter results in increased abundance of Nitrates] which results in increased expression of BRD2 mRNA (PMID 35964746)
- [Particulate Matter results in increased abundance of Nitrates] which results in increased expression of BRD7 mRNA (PMID 35964746)
- [Particulate Matter results in increased abundance of Nitrates] which results in increased expression of BRIX1 mRNA (PMID 35964746)
- [Particulate Matter results in increased abundance of Nitrates] which results in increased expression of BRK1 mRNA (PMID 35964746)
- [Particulate Matter results in increased abundance of Nitrates] which results in increased expression of BRPF1 mRNA (PMID 35964746)
- [Particulate Matter results in increased abundance of Nitrates] which results in increased expression of BTK mRNA (PMID 35964746)
- [Particulate Matter results in increased abundance of Nitrates] which results in increased expression of BUB3 mRNA (PMID 35964746)
- [Particulate Matter results in increased abundance of Nitrates] which results in increased expression of BUD31 mRNA (PMID 35964746)
- [Particulate Matter results in increased abundance of Nitrates] which results in increased expression of BZW1 mRNA (PMID 35964746)
- [Particulate Matter results in increased abundance of Nitrates] which results in increased expression of C1GALT1 mRNA (PMID 35964746)
- [Particulate Matter results in increased abundance of Nitrates] which results in increased expression of C1QBP mRNA (PMID 35964746)
- [Particulate Matter results in increased abundance of Nitrates] which results in increased expression of CABIN1 mRNA (PMID 35964746)
- [Particulate Matter results in increased abundance of Nitrates] which results in increased expression of CACNA1I mRNA (PMID 35964746)
- [Particulate Matter results in increased abundance of Nitrates] which results in increased expression of CACTIN mRNA (PMID 35964746)
- [Particulate Matter results in increased abundance of Nitrates] which results in increased expression of CACYBP mRNA (PMID 35964746)
- [Particulate Matter results in increased abundance of Nitrates] which results in increased expression of CALD1 mRNA (PMID 35964746)
- [Particulate Matter results in increased abundance of Nitrates] which results in increased expression of CALHM2 mRNA (PMID 35964746)
- [Particulate Matter results in increased abundance of Nitrates] which results in increased expression of CALM1 mRNA (PMID 35964746)
- [Particulate Matter results in increased abundance of Nitrates] which results in increased expression of CALM3 mRNA (PMID 35964746)
- [Particulate Matter results in increased abundance of Nitrates] which results in increased expression of CALR mRNA (PMID 35964746)
- [Particulate Matter results in increased abundance of Nitrates] which results in increased expression of CALU mRNA (PMID 35964746)
- [Particulate Matter results in increased abundance of Nitrates] which results in increased expression of CAML mRNA (PMID 35964746)
- [Particulate Matter results in increased abundance of Nitrates] which results in increased expression of CAND1 mRNA (PMID 35964746)
- [Particulate Matter results in increased abundance of Nitrates] which results in increased expression of CAP1 mRNA (PMID 35964746)
- [Particulate Matter results in increased abundance of Nitrates] which results in increased expression of CAPG mRNA (PMID 35964746)
- [Particulate Matter results in increased abundance of Nitrates] which results in increased expression of CAPN2 mRNA (PMID 35964746)
- [Particulate Matter results in increased abundance of Nitrates] which results in increased expression of CAPNS1 mRNA (PMID 35964746)
- [Particulate Matter results in increased abundance of Nitrates] which results in increased expression of CAPRIN1 mRNA (PMID 35964746)
- [Particulate Matter results in increased abundance of Nitrates] which results in increased expression of CAPZB mRNA (PMID 35964746)
- [Particulate Matter results in increased abundance of Nitrates] which results in increased expression of CARD11 mRNA (PMID 35964746)
- [Particulate Matter results in increased abundance of Nitrates] which results in increased expression of CARD19 mRNA (PMID 35964746)
- [Particulate Matter results in increased abundance of Nitrates] which results in increased expression of CARD6 mRNA (PMID 35964746)
- [Particulate Matter results in increased abundance of Nitrates] which results in increased expression of CASD1 mRNA (PMID 35964746)
- [Particulate Matter results in increased abundance of Nitrates] which results in increased expression of CAVIN1 mRNA (PMID 35964746)
- [Particulate Matter results in increased abundance of Nitrates] which results in increased expression of CAVIN2 mRNA (PMID 35964746)
- [Particulate Matter results in increased abundance of Nitrates] which results in increased expression of CBX1 mRNA (PMID 35964746)
- [Particulate Matter results in increased abundance of Nitrates] which results in increased expression of CBX7 mRNA (PMID 35964746)
- [Particulate Matter results in increased abundance of Nitrates] which results in increased expression of CBY1 mRNA (PMID 35964746)
- [Particulate Matter results in increased abundance of Nitrates] which results in increased expression of CCAR2 mRNA (PMID 35964746)
- [Particulate Matter results in increased abundance of Nitrates] which results in increased expression of CCDC107 mRNA (PMID 35964746)
- [Particulate Matter results in increased abundance of Nitrates] which results in increased expression of CCDC12 mRNA (PMID 35964746)
- [Particulate Matter results in increased abundance of Nitrates] which results in increased expression of CCDC124 mRNA (PMID 35964746)
